Ortholog: tRNA-specific adenosine deaminase 1
KEGG ortholog K15440
Symbol: TAD1, ADAT1
EC: 3.5.4.34

[Reactions catalysed]
* tRNA(Ala) adenine + H2O <=> tRNA(Ala) hypoxanthine + Ammonia (R10231)

[Functional classification]
* KEGG Orthology (KO) > Brite Hierarchies > Protein families: genetic information processing > Transfer RNA biogenesis
* Enzymes > 3. Hydrolases > 3.5  Acting on carbon-nitrogen bonds, other than peptide bonds > 3.5.4  In cyclic amidines > 3.5.4.34  tRNAAla(adenine37) deaminase
* Transfer RNA biogenesis > Eukaryotic type > tRNA modification factors > Deaminases

[Genes in model organisms]
* Homo sapiens (human): ADAT1
* Mus musculus (house mouse): Adat1
* Drosophila melanogaster (fruit fly): Adat1
* Saccharomyces cerevisiae (budding yeast): TAD1
* Arabidopsis thaliana (thale cress): AT1G01760
* Rattus norvegicus (rat): Adat1
* Danio rerio (zebrafish): adat1
* Schizosaccharomyces pombe (fission yeast): tad1
* Oryza sativa japonica (Japanese rice): 4337445

[Cross-references]
* GO: 0043829

[References]
* Gerber A et al. Tad1p, a yeast tRNA-specific adenosine deaminase, is related to the mammalian pre-mRNA editing enzymes ADAR1 and ADAR2. EMBO J 17:4780-9 (1998) PMID:9707437
* Keegan LP et al. The properties of a tRNA-specific adenosine deaminase from Drosophila melanogaster support an evolutionary link between pre-mRNA editing and tRNA modification. Mol Cell Biol 20:825-33 (2000) doi:10.1128/MCB.20.3.825-833.2000
